lipoxin A4
organism not stated, Comparative Toxicogenomics Database, MeSH C040527

Lipoxin A4 binds to protein:
- FPR2 (PMID 20709806)
